Estradiol
Azumapecten farreri, Comparative Toxicogenomics Database, MeSH D004958

Effects on cell and tissue processes:
- [sodium arsenite affects estrogen metabolic process] which results in decreased abundance of Estradiol, in Gills (PMID 36459772)
